MNXR151045: cholest-4-en-3-one,reduced-2Fe-2S]-ferredoxin:oxygen oxidoreductase [(25R)-3-oxocholest-4-en-26-oate forming]

Reaction: (25R)-3-oxocholest-4-en-26-oate (MNXM100988) + 6 Oxidized [2Fe-2S] ferredoxin (MNXM1096342) + 4 H2O (WATER) = 6 Reduced [2Fe-2S] ferredoxin (MNXM1096341) + 3 O2 (MNXM735438) + cholest-4-en-3-one (MNXM973)
Not balanced or not checked.
EC numbers: 1.14.15.28 (cholest-4-en-3-one 26-monooxygenase [(25R)-3-oxocholest-4-en-26-oate forming])

The same reaction in each source database:
- KEGG R11361 (cholest-4-en-3-one,reduced-2Fe-2S]-ferredoxin:oxygen oxidoreductase [(25R)-3-oxocholest-4-en-26-oate forming]): Cholest-4-en-3-one + 6 Reduced [2Fe-2S] ferredoxin + 3 Oxygen <=> (25R)-3-Oxocholest-4-en-26-oate + 6 Oxidized [2Fe-2S] ferredoxin + 4 H2O
